Hspa12b, Akap12 mouse PMID:16825593
GO-CAM causal activity model. Organism: Mus musculus.

Activities:
1. activity of Hspa12b [PMID 16825593]
   is causally upstream of or within angiogenesis [PMID 16825593]

2. activity of Hspa12b [PMID 16825593]
   occurs in: endothelial cell [PMID 16825593]

3. activity of Hspa12b [PMID 16825593]
   is causally upstream of or within endothelial cell migration [PMID 16825593]

4. protein binding, enabled by Hspa12b [PMID 16825593]

5. protein binding, enabled by Akap12 [PMID 16825593]

Gene products: Akap12, Hspa12b